Retinoic acid directs breast cancer cell state changes through regulation of TET2-PKCζ pathway
Retinoic acid directs breast cancer cell state changes through regulation of TET2-PKCζ pathway. M-J Wu, et al. Oncogene. 2017 Jun 1;36(22):3193-3206. PMC5541263, F8

A proposed model illustrating ATRA directs breast cancer cell state changes to diminish the CSC pool through regulation of RARβ-TET2-miR-200c-PKCζ pathway with schematic showing AD or SC cell fate decisions are made over accumulated CSC divisions to sustain or diminish the CSC pool.

Text mining of the figure suggests these Homo sapiens genes: TET2, NUMB, RXRA, RARB
Text mining of the figure suggests these Mus musculus genes: Tet2, Ad, sc, Numb, Rxra, Rarb
